Possible Homo sapiens genes, matched automatically to the figure's text: PRKAG1, PRKAG2, PRKAG3, PRKAB2, APPL1, PRKAB1, PRKAA2, CGA, PRKAA1, LHB, PPARA, CGB3

Caption: A schematic of the events within the granulosa cell depicting how the interactions of LHR and adiponectin might occur. LH or hCG binds and activates the LH receptor which increases cAMP and activates the PKA pathway of signal transduction. This increases AdipoR2 mRNA expression and also results in the translocation of R2 to the cell membrane. Adiponectin binding of AdipoR2 activates an as-yet undetermined signaling pathway and increases the production of Progesterone from the 22OH-cholesterol substrate
Paper: Activation of the LH receptor up regulates the type 2 adiponectin receptor in human granulosa cells. Edmond P. Wickham, et al. J Assist Reprod Genet. 2013 Jul;30(7):963-968. PMC3725221, Fig. 4
Pathway figure: Schematic of the events within the granulosa cell depicting how the interactions of LHR and adiponectin might occur
